Plgrkt
Organism: Mus musculus
Protein name: Plasminogen receptor (KT)

Ligands in cell-cell communication lists:
1. Plg (Plasminogen): listed by Baccin 2020, Cain 2020, CellTalkDB, ConnectomeDB2025, LIANA mouse consensus, OmniPath ligrecextra, Skelly 2018, Yuzwa 2016; inferred from the human pair; secreted ligand; curators' verdict: not expressed; PMID 24529725, 19897580, 25568918